TPM1 (Homo sapiens): relations recorded in PhosphoSitePlus

TPM1 has its phosphorylation controlled by DAPK1 [PMID 17895359, 19764811, 20068231, 20833797, 22617229, 22673903 and 4 more]; PIK3CA [PMID 16094730, 20833797, 22673903, 23312004, 27251275].